Regulated entity: CHRM4
Type: protein
Organism: Homo sapiens
Identifier: P08173
Protein name: Muscarinic acetylcholine receptor M4

Curated causal relations that act on it:
1. (+)-pilocarpine (chemical) up-regulates the activity of CHRM4 by chemical activation.
  Evidence (PMID 9224827; Cricetulus griseus, CHO cell): We investigated whether the allosteric modulators can also increase the affinity of receptors for their agonists. Twelve agonists and five allosteric modulators were tested in experiments on membranes of CHO cells that had been stably transfected with genes for the M1-M4 receptor subtypes. Affinities of agonists for the M1–M4 receptor subtypes were determined according to the ability of the agonist to inhibit [3H]NMS binding in the presence of 0.5 mM GTP; in this way, the low affinity binding of agonists was measured.The computed pKi and nH values are summarized in Table 2.
2. 1-methyl-3,6-dihydro-2H-pyridine-5-carboxylic acid prop-2-ynyl ester (chemical) up-regulates the activity of CHRM4 by chemical activation.
  Evidence (PMID 9224827; Cricetulus griseus, CHO cell): We investigated whether the allosteric modulators can also increase the affinity of receptors for their agonists. Twelve agonists and five allosteric modulators were tested in experiments on membranes of CHO cells that had been stably transfected with genes for the M1-M4 receptor subtypes. Affinities of agonists for the M1–M4 receptor subtypes were determined according to the ability of the agonist to inhibit [3H]NMS binding in the presence of 0.5 mM GTP; in this way, the low affinity binding of agonists was measured.The computed pKi and nH values are summarized in Table 2.
3. Oxotremorine (chemical) up-regulates the activity of CHRM4 by chemical activation.
  Evidence (PMID 9224827; Cricetulus griseus, CHO cell): We investigated whether the allosteric modulators can also increase the affinity of receptors for their agonists. Twelve agonists and five allosteric modulators were tested in experiments on membranes of CHO cells that had been stably transfected with genes for the M1-M4 receptor subtypes. Affinities of agonists for the M1–M4 receptor subtypes were determined according to the ability of the agonist to inhibit [3H]NMS binding in the presence of 0.5 mM GTP; in this way, the low affinity binding of agonists was measured.The computed pKi and nH values are summarized in Table 2.
4. acetylcholine (small molecule) up-regulates the activity of CHRM4 by chemical activation.
  Evidence (PMID 31160049; Homo sapiens, HEK-293A cell; Ligand-GPCR dataset): Here we systematically quantified ligand-induced interactions between 148 GPCRs and all 11 unique G alpha subunit C-termini. For each receptor, we probed chimeric G alpha subunit activation via a transforming growth factor-alpha (TGF alpha) shedding response in HEK293 cells lacking endogenous Gq/11- and G12/13- signaling.   We defined positive coupling if any member of the subfamily scored LogRAi ≥ -1 and negative coupling if all of the members scored LogRAi < -1 (Figure 3A-B). ROC analysis gives AUC = 0.78 (Figure S4A) when considering high-confidence known coupling data and suggested a threshold of LogRAi ≥ -1.0 for defining true couplings.   The score associated to this interaction has a LogRAi ≥ -1.0.
  Evidence (PMID 9224827; Cricetulus griseus, CHO cell): We investigated whether the allosteric modulators can also increase the affinity of receptors for their agonists. Twelve agonists and five allosteric modulators were tested in experiments on membranes of CHO cells that had been stably transfected with genes for the M1-M4 receptor subtypes. Affinities of agonists for the M1–M4 receptor subtypes were determined according to the ability of the agonist to inhibit [3H]NMS binding in the presence of 0.5 mM GTP; in this way, the low affinity binding of agonists was measured.The computed pKi and nH values are summarized in Table 2.
5. arecoline (chemical) up-regulates the activity of CHRM4 by chemical activation.
  Evidence (PMID 9224827; Cricetulus griseus, CHO cell): We investigated whether the allosteric modulators can also increase the affinity of receptors for their agonists. Twelve agonists and five allosteric modulators were tested in experiments on membranes of CHO cells that had been stably transfected with genes for the M1-M4 receptor subtypes. Affinities of agonists for the M1–M4 receptor subtypes were determined according to the ability of the agonist to inhibit [3H]NMS binding in the presence of 0.5 mM GTP; in this way, the low affinity binding of agonists was measured.The computed pKi and nH values are summarized in Table 2.
6. bethanechol (chemical) up-regulates the activity of CHRM4 by chemical activation.
  Evidence (PMID 9224827; Cricetulus griseus, CHO cell): We investigated whether the allosteric modulators can also increase the affinity of receptors for their agonists. Twelve agonists and five allosteric modulators were tested in experiments on membranes of CHO cells that had been stably transfected with genes for the M1-M4 receptor subtypes. Affinities of agonists for the M1–M4 receptor subtypes were determined according to the ability of the agonist to inhibit [3H]NMS binding in the presence of 0.5 mM GTP; in this way, the low affinity binding of agonists was measured.The computed pKi and nH values are summarized in Table 2.
7. carbachol (chemical) up-regulates the activity of CHRM4 by chemical activation.
  Evidence (PMID 9224827; Cricetulus griseus, CHO cell): We investigated whether the allosteric modulators can also increase the affinity of receptors for their agonists. Twelve agonists and five allosteric modulators were tested in experiments on membranes of CHO cells that had been stably transfected with genes for the M1-M4 receptor subtypes. Affinities of agonists for the M1–M4 receptor subtypes were determined according to the ability of the agonist to inhibit [3H]NMS binding in the presence of 0.5 mM GTP; in this way, the low affinity binding of agonists was measured.The computed pKi and nH values are summarized in Table 2.
8. furtrethonium (chemical) up-regulates the activity of CHRM4 by chemical activation.
  Evidence (PMID 9224827; Cricetulus griseus, CHO cell): We investigated whether the allosteric modulators can also increase the affinity of receptors for their agonists. Twelve agonists and five allosteric modulators were tested in experiments on membranes of CHO cells that had been stably transfected with genes for the M1-M4 receptor subtypes. Affinities of agonists for the M1–M4 receptor subtypes were determined according to the ability of the agonist to inhibit [3H]NMS binding in the presence of 0.5 mM GTP; in this way, the low affinity binding of agonists was measured.The computed pKi and nH values are summarized in Table 2.
9. oxotremorine M (chemical) up-regulates the activity of CHRM4 by chemical activation.
  Evidence (PMID 9224827; Cricetulus griseus, CHO cell): We investigated whether the allosteric modulators can also increase the affinity of receptors for their agonists. Twelve agonists and five allosteric modulators were tested in experiments on membranes of CHO cells that had been stably transfected with genes for the M1-M4 receptor subtypes. Affinities of agonists for the M1–M4 receptor subtypes were determined according to the ability of the agonist to inhibit [3H]NMS binding in the presence of 0.5 mM GTP; in this way, the low affinity binding of agonists was measured.The computed pKi and nH values are summarized in Table 2.
10. sabcomeline (chemical) up-regulates the activity of CHRM4 by chemical activation.
  Evidence (PMID 9399977; Rattus norvegicus): SB 202026 (R-(Z)-(+)-alpha-(methoxyimino)-1-azabicyclo[2.2.2] octane-3-acetonitrile) displaced [3H]-oxotremorine-M from muscarinic receptors in the rat brain with high affinity (IC50 = 14 nM), a potency similar to that of oxotremorine-M itself (IC50 = 13 nM), but exhibited low affinity for cholinergic nicotinic receptors and other neuroreceptors. In studies using cloned human muscarinic receptors, SB 202026 possessed approximately equal affinity in displacing [3H]-quinuclidinyl benzilate from all muscarinic receptor subtypes
11. trimethyl-[(5-methyl-2-furanyl)methyl]ammonium (chemical) up-regulates the activity of CHRM4 by chemical activation.
  Evidence (PMID 9224827; Cricetulus griseus): We investigated whether the allosteric modulators can also increase the affinity of receptors for their agonists. Twelve agonists and five allosteric modulators were tested in experiments on membranes of CHO cells that had been stably transfected with genes for the M1-M4 receptor subtypes. Affinities of agonists for the M1–M4 receptor subtypes were determined according to the ability of the agonist to inhibit [3H]NMS binding in the presence of 0.5 mM GTP; in this way, the low affinity binding of agonists was measured.The computed pKi and nH values are summarized in Table 2.
12. Hexocyclium (chemical) down-regulates the activity of CHRM4 by chemical inhibition.
  Evidence (PMID 2704370; Cricetulus griseus, CHO cell): In order to investigate the pharmacological properties of the individual muscarinic receptors, we have transfected each of these genes into Chinese hamster ovary cells (CHO-K1) and have established stable cell lines expressing each receptor. In the present study we have examined the antagonist binding properties of each muscarinic receptor. Antagonists were chosen that had previously been proposed to be selective for muscarinic receptor subtypes and included pirenzepine, AF-DX 116, methoctramine, dicyclomine, hexohydrodifenidol, hexahydrosiladifenidol, hexocyclium, and silahexocyclium.
13. amitriptyline (chemical) down-regulates the activity of CHRM4 by chemical inhibition.
  Evidence (PMID 8100134; Cricetulus griseus): Antagonism of the five cloned human muscarinic cholinergic receptors expressed in CHO-K1 cells by antidepressants and antihistaminics. Competition between ['H]QNB and the antidepressant compounds (Table 1) showed that at the ml subtype the most potent drugs were amitriptyline > dothiepin > doxepin = nortriptyline; at the m2 receptor, amitriptyline > imipramine > nortriptyline = dothiepin; at the m3 recep- tor, amitriptyline > dothiepin > nortriptyline; at the m4 receptor, amitriptyline > dothiepin > doxepin = nortrip- tyline; and at the m5 receptor, amitriptyline > doxepin > imipramine.
14. atropine (chemical) down-regulates the activity of CHRM4 by chemical inhibition.
  Evidence (PMID 2704370; Cricetulus griseus, CHO cell): In order to investigate the pharmacological properties of the individual muscarinic receptors, we have transfected each of these genes into Chinese hamster ovary cells (CHO-K1) and have established stable cell lines expressing each receptor. In the present study we have examined the antagonist binding properties of each muscarinic receptor. Antagonists were chosen that had previously been proposed to be selective for muscarinic receptor subtypes and included pirenzepine, AF-DX 116, methoctramine, dicyclomine, hexohydrodifenidol, hexahydrosiladifenidol, hexocyclium, and silahexocyclium.
15. dothiepin (chemical) down-regulates the activity of CHRM4 by chemical inhibition.
  Evidence (PMID 8100134; Cricetulus griseus, CHO cell): Antagonism of the five cloned human muscarinic cholinergic receptors expressed in CHO-K1 cells by antidepressants and antihistaminics. Competition between ['H]QNB and the antidepressant compounds (Table 1) showed that at the ml subtype the most potent drugs were amitriptyline > dothiepin > doxepin = nortriptyline; at the m2 receptor, amitriptyline > imipramine > nortriptyline = dothiepin; at the m3 recep- tor, amitriptyline > dothiepin > nortriptyline; at the m4 receptor, amitriptyline > dothiepin > doxepin = nortrip- tyline; and at the m5 receptor, amitriptyline > doxepin > imipramine.